ZNF487 (Homo sapiens): relations recorded in Comparative Toxicogenomics Database

ZNF487 is affected by acrolein [PMID 32699268]; aflatoxin B1 [PMID 30157460]; alpha-pinene [PMID 32699268]; benzo[a]pyrene [PMID 30157460, 32234424]; ethanol [PMID 23378141]; folic acid [PMID 23378141]; gold molecular entity [PMID 34973136]; ozone [PMID 32699268]; pentanal [PMID 26079696]; perfluorooctanoic acid [PMID 36326898]; volatile organic compound [PMID 32699268].